Caption: The catalytic reaction cycle and inactivation pathway for peroxidase-like enzymes.figure()
Paper: Caseoperoxidase, Mixed β-Casein-SDS-Hemin-Imidazole Complex: A Nano Artificial Enzyme. Zainab Moosavi-Movahedi, et al. J Biomol Struct Dyn. ;33(12):2619-2632. PMC5217479, SF2
Pathway figure: The catalytic reaction cycle and inactivation pathway for peroxidase-like enzymes.figure()
